Urokinase-type plasminogen activator receptor (uPAR) as a therapeutic target in cancer
Urokinase-type plasminogen activator receptor (uPAR) as a therapeutic target in cancer. Bing-Tao Zhai, et al. J Transl Med. 2022;20:135. PMC8932206, F3

Integration of siRNA and Pro-Pt into uPA peptide-targeted multifunctional shell-core NPs for the synergistic treatment of TNBC. A The tumour-targeted CaP shell-core NPs were prepared using the biomineralization method, where the organic DSPE-PEG-uPA core encapsulates the chemotherapeutic agent Pro-Pt (Pt′) followed by negatively charged siRNA adsorbing in the inorganic porous CaP shell. B The intracellular mechanism of uPA-SP@CaP NPs in TNBC cells. (i) uPA-mediated active tumour targeting increased the intracellular drug concentration. (ii) CaP-mediated lysosomal membrane rupture resulted in lysosomal escape, along with (iii) the release of the BRCA1 siRNA to inhibit the DNA repair pathway. (iv) SiRNA and reduction of Pro-Pt to Pt synergistically induced irreversible DNA damage in TNBC cells. siRNA small interfering RNA, TNBC triple-negative breast cancer(Reproduced with permission from reference []. Copyright 2019, American Chemical Society)
